Curated chemical-gene interactions, Comparative Toxicogenomics Database
Organism: Didelphidae

The compound results in increased phosphorylation of protein:
- GSK3B (PMID 15800129)

Interactions in context:
- 1-(6-((3-methoxyestra-1,3,5(10)-trien-17-yl)amino)hexyl)-1H-pyrrole-2,5-dione inhibits the reaction [the compound results in increased phosphorylation of and results in increased activity of AKT1 protein] (PMID 15800129)
- 2-(4-morpholinyl)-8-phenyl-4H-1-benzopyran-4-one inhibits the reaction [the compound results in increased phosphorylation of and results in increased activity of AKT1 protein] (PMID 15800129)
- the compound results in increased phosphorylation of and results in increased activity of AKT1 protein (PMID 15800129)
- Wortmannin inhibits the reaction [the compound results in increased phosphorylation of and results in increased activity of AKT1 protein] (PMID 15800129)
- 2-(4-morpholinyl)-8-phenyl-4H-1-benzopyran-4-one inhibits the reaction [the compound results in increased phosphorylation of GSK3B protein] (PMID 15800129)

Compound: Neomycin (MeSH D009355)
